MNXR176137: RXN-11685.c

Reaction: dibenzoylmethane (MNXM1364780) + glucose (MNXM7381) = C-glucosyl-2-hydroxyflavanone (MNXM1364794) + H2O (WATER)
Mass and charge balanced.
Compounds:
- dibenzoylmethane (MNXM1364780; seedM:cpd23516), C15H11O6, charge -1, SMILES O=C(C=C([O-])C1=CC=C(O)C=C1)C1=C(O)C=C(O)C=C1O
- glucose (MNXM7381; metacycM:Glucose), C6H12O6, charge 0, SMILES OCC1OC(O)[C@H](O)[C@@H](O)[C@@H]1O
- C-glucosyl-2-hydroxyflavanone (MNXM1364794; seedM:cpd23517), C21H21O11, charge -1, SMILES O=C(C=C([O-])C1=CC=C(O)C=C1)C1=C(O)C=C(O)C([C@@H]2O[C@H](CO)[C@@H](O)[C@H](O)[C@H]2O)=C1O
- H2O (WATER; mnx:WATER), H2O, charge 0, SMILES [H]O[H]

The same reaction in each source database:
- ModelSEED rxn22051 (RXN-11685.c): dibenzoylmethane + Glucose = H2O + C-glucosyl-2-hydroxyflavanone
